NXT2
Type: protein
Organism: Homo sapiens
Identifier: Q9NPJ8
Protein name: NTF2-related export protein 2

Targets:
1. NXT2 is a component of NXF2-NXT2 mRNA nuclear export factor complex (complex). PMID 23754955
2. NXT2 is a component of NXF3-NXT2 mRNA nuclear export factor complex (complex). PMID 23754955
3. NXT2 is a component of NXF5-NXT2 mRNA nuclear export factor complex (complex). PMID 23754955